# IDO2
Organism: Homo sapiens
Identifier: Q6ZQW0
Protein name: Indoleamine 2,3-dioxygenase 2

Regulation collected from pathway and interaction resources:
1. PTMA (Prothymosin alpha) induces transcription of IDO2 [TRRUST; PMID 21176371, 21575365]

Intercellular roles and location: intracellular, receptor